# Sulfoacetate + CoA + ATP <=> Sulfoacetyl-CoA + AMP + Diphosphate
KEGG reaction R13030

Equation
Sulfoacetate + CoA + ATP <=> Sulfoacetyl-CoA + AMP + Diphosphate

Compounds
- ATP (C00002, C10H16N5O13P3)
- CoA (C00010, C21H36N7O16P3S)
- Diphosphate (C00013, H4P2O7)
- AMP (C00020, C10H14N5O7P)
- Sulfoacetate (C14179, C2H4O5S)
- Sulfoacetyl-CoA (C19685, C23H38N7O20P3S2)

Substrate-product pairs
- Sulfoacetate / Sulfoacetyl-CoA (RC00014)

Pathways
- Taurine and hypotaurine metabolism (map00430)

Enzymes
- (EC 6.2.1.-)

Orthologs
- sulfoacetate-CoA ligase (sauT, K26005)

Comment
- sulfoacetate-CoA ligase

Cross-references
- RHEA: 75006

References
- Weinitschke S et al. Sulfoacetate is degraded via a novel pathway involving sulfoacetyl-CoA and sulfoacetaldehyde in Cupriavidus necator H16. J Biol Chem 285:35249-54 (2010) PMID:20693281
